N-(Hydroxymethyl)urea (cpd03819) in ModelSEED biochemistry

formula C2H6N2O2, charge 0, mass 90.0; SMILES NC(=O)NCO; InChIKey VGGLHLAESQEWCR-UHFFFAOYSA-N

Synonyms: (hydroxymethyl)urea; 1-(hydroxymethyl)urea; methylol urea; methylolurea; mono(hydroxymethyl)urea; monomethylolurea

KEGG C06384; MetaCyc N-HYDROXYMETHYLUREA; ChEBI 16481

Formed in:
- 2 H2O + 2 H+ + Methylenediurea => CO2 + 2 NH3 + N-(Hydroxymethyl)urea (rxn03505, EC 3.5.3.21)
- H2O + N-(Aminomethyl)urea <=> NH3 + N-(Hydroxymethyl)urea (rxn03508, EC 3.5.3.21)